Pigc (MGI:MGI:1914542)
GO-CAM causal activity model. Organism: Mus musculus.

Other statements:
- Pigc (part of glycosylphosphatidylinositol-N-acetylglucosaminyltransferase (GPI-GnT) complex) [sequence orthology: GO_REF:0000008]